# The Bacteriocin Bm173 (Bm173) Family (TC 1.C.140)

Transporter Classification Database family. Class 1: Channels/Pores; subclass 1.C: Pore-Forming Toxins (Proteins and Peptides).

The Bacteriocin Bm173 (Bm173) Family Recombinant bacteriocin BMP32 (BMP32r) prepared by the Escherichia coli expression system had a broad-spectrum antibacterial activity even against some MDR bacteria. Its minimal inhibitory concentration ranged from 9.2 to 36.8 mg/L. Furthermore, BMP32r showed good stable performance in heat, pH and storage. Scanning electron microscopy and transmission electron microscopy revealed that BMP32r killed indicator strains through cell wall destruction, pore formation, and membrane permeability increases (Qiao et al. 2020). The wound healing of an animal MDR S. aureus infected model was promoted by BMP32r, and the safety was verified by the cytotoxicity assay that the viability of HFF cells remained 87.3%, even when the concentration of BMP32r was as high as 147.2 mg/L. No abnormalities or damages to major organs was found in vivo assessments after treatment with BMP32r (Qiao et al. 2020).